Cholesterol metabolism in Plasmodium vivax Sal-1
Subsystem of iAM_Pv461, a genome-scale metabolic model of Plasmodium vivax Sal-1. It holds 1 reaction and 1 gene.
The model file names no subsystems; reactions are grouped by the subsystem or pathway that their identifiers have in BiGG, VMH, KEGG or MetaCyc, so a group may be only a fragment of its pathway.

- Farnesyl diphosphate + Isopentenyl diphosphate → Geranylgeranyl diphosphate + Diphosphate in the cytosol. Farnesyltranstransferase (EC 2.5.1.29), encoded by PVX_092962. Rhea 17656, 17653; KEGG R02061; MetaNetX MNXR99650.